Our findings
HDAC3–ERα Selectively Regulates TNF-α-Induced Apoptotic Cell Death in MCF-7 Human Breast Cancer Cells via the p53 Signaling Pathway. Seung-Ho Park, et al. Cells. 2020 May;9(5):1280. PMC7290399, F6

Model of our findings. HDAC3 regulated TNF-α-triggered apoptosis in the ERα-positive MCF-7 human breast cancer cells via the activation of the p53 signaling pathway. The HDAC3–ERα heterocomplex was formed, occupying the p53-binding site of the p21 promoter, thus blocking its mRNA expression. TNF-α treatment led to the dissociation of the HDAC3–ERα complex. P53 bound to p300 and stabilized it through acetylation modification; subsequently, the acetylated-p53–p300 complex replaced the HDAC3–ERα complex at the p53-binding site of the p21 promoter, thus enhancing the transcriptional activity of p21.
